Caption: The green world of TOR: the main external and internal signals integrated by TORC1 and its antagonist SnRK1 complex regulate metabolic processes and developmental transitions in photosynthetic organisms. Starting at the top-left and moving clockwise around the outside of the figure: an ATP molecule; a thermometer representing temperature; the sun and moon representing light/dark cycles, and the circadian clock; nitrogen, amino acids, and nucleotides; sulfur; molecules of the hormones auxin, cytokinin, brassinosteroid, and abscisic acid; carbon, sugars representing sucrose, and a hexagon representing glucose; sugar starvation. These shaded and white spaces describe the biological processes integrated by the TORC1 signaling pathway. The outer circle shows the plant (Arabidopsis) developmental transitions controlled by TORC1/SnRK1. Starting at the top and moving clockwise: seeds; germinated seedlings; vegetative development; flowering transition; senescence. The next circle shows the algae (Chlamydomonas) cell cycle controlled by TORC1/SnRK1. Starting at the top and moving clockwise: a single cell; a growing cell; dividing cells; release of the daughter cells. The central part of the figure represents a cell and the metabolic processes regulated by TORC1/SnRK1. TORC1 is composed of TOR, Regulatory-Associated Protein of TOR 1 (RAPTOR), and Lethal with Sec13 protein 8 (LST8). The processes of respiration, transcription, translation, photosynthesis, and autophagy are highlighted inside the cell. Blocked lines indicate inhibition, and the dashed line implies a mutual inhibitory relationship that needs to be further characterized. Created with BioRender.com.
Paper: Growing of the TOR world. Rossana Henriques, et al. J Exp Bot. 2022 Nov 15;73(20):6987-6992. PMC9664224, F1
Pathway figure: Growing of the TOR world
